# cytochrome P450 family 71 subfamily A
KEGG ortholog K20617
Symbol: CYP71A

Functional classification:
KEGG Orthology (KO) > Brite Hierarchies > Protein families: metabolism > Cytochrome P450
Cytochrome P450 > Cytochrome P450, plant type > CYP71 family

Genes in model organisms:
Oryza sativa japonica (Japanese rice): 136351115, 4336179

References:
Schopfer CR and Ebel J. Identification of elicitor-induced cytochrome P450s of soybean (Glycine max L.) using differential display of mRNA. Mol Gen Genet 258:315-22 (1998) PMID:9648734 [CYP71A9]
Siminszky B et al. Expression of a soybean cytochrome P450 monooxygenase cDNA in yeast and tobacco enhances the metabolism of phenylurea herbicides. Proc Natl Acad Sci U S A 96:1750-5 (1999) PMID:9990096 [CYP71A10]
Yamada T et al. Molecular cloning of novel cytochrome P450 species induced by chemical treatments in cultured tobacco cells. Pestic Biochem Physiol 68:11-25 (2000) doi:10.1006/pest.2000.2496 [CYP71A11]
